A drug

Properties
Formula: O4Cl. K
Exact mass: 137.9122
Mol weight: 138.55

Efficacy
Antithyroid

Class
Hormonal agent
DG01934  Antithyroid agent

This drug is Potassium perchlorate (USP).
KEGG drug D07232
Also called: Perchloracap (TN)

Classification
Anatomical Therapeutic Chemical (ATC) classification > H SYSTEMIC HORMONAL PREPARATIONS, EXCL. SEX HORMONES AND INSULINS > H03 THYROID THERAPY > H03B ANTITHYROID PREPARATIONS > H03BC Perchlorates > H03BC01 Potassium perchlorate
Drug groups > Hormonal agent > DG01934  Antithyroid agent

Comment
ATC code: H03BC01

Cross-references
CAS: 7778-74-7
PubChem: 51091570
J-GLOBAL: J43.938J
